Compound: Chloroacetonitrile
KEGG compound C19360

Properties
- Formula: C2H2ClN
- Exact mass: 74.9876
- Mol weight: 75.497

Cross-references
- CAS: 107-14-2
- PubChem: 124490032
- ChEBI: 82416
